Automatic matches of the figure's words to Drosophila melanogaster gene names (unchecked): pat, tai, ana, ca

Caption: Overview of defensive pathways in Drosophila. (A) The epithelial barrier. The epithelial barrier consists of secreted proteins that form the hard outer cuticle, which is composed of an inner layer of cross-linked proteins and chitin (a polysaccharide), and an outer cuticulin layer. Additionally, a tight barrier between cells, consisting of an basolateral adhesive zone [involving adherens junctions (AJs)] and more basal sealing junctions [septate junctions (SJs)] prevents free passage of pathogens, macromolecules and solutes between cells in the paracellular space. In vertebrates, the equivalent of the SJ is the tight junction, which is located apically to the AJ (reviewed in ). Proteins such as self-adhesive cadherins (DE-cadherin in Drosophila), catenins (not shown) and signaling molecules, such as the Notch receptor and its ligand Delta, are targeted to the AJ by the exocyst complex, the formation of which is initiated by an interaction between Rab11 and Sec15 (not shown; see section on bacterial toxins in the main text, and ). AJ proteins link to the actin cytoskeleton to create cytoskeletal continuity between cells, and actin also links to the SJ (e.g. via the ZO1 protein Discs-large and Scribble; not shown). Claudins localized to SJs (in flies) or tight junctions (in vertebrates) play an important role in forming a band-like seal that prevents large molecules or objects from freely passing between cells. (B) Pathogen immobilization. There are three types of blood cells (hemocytes) in Drosophila: plasmatocytes, which bind to cellular pathogens and phagocytose them; lamellocytes, which wrap foreign bodies in sheets to engulf them; and crystal cells, which express the enzymes required to produce and secrete melanin to encase and immobilize pathogens. (C) Simplified schemes of the Toll, IMD and JAK-STAT immune signaling pathways are shown. The Toll signaling pathway mediates the response to many Gram-positive bacteria and fungal pathogens, which in many cases are recognized when secreted PGRPs initiate an extracellular proteolytic cascade culminating in the processing of pro-Spätzle into the mature Spätzle ligand for the Toll receptor. (This indirect mechanism of pathogen detection contrasts with that which occurs in mammals, in which Toll-family-member receptors directly bind to distinct pathogen-associated molecules.) Once activated by binding to Spätzle, Toll recruits a complex of DEATH-domain proteins (MyD88, Tube and Pelle), which results in dissociation of the inhibitory IκB-like protein Cactus from the NFκB-like transcription factor Dif, allowing Dif to translocate into the nucleus to activate expression of Toll-responsive genes, as typified by the AMP encoded by drosomycin. In the IMD pathway, Gram-negative bacteria are detected by a transmembrane PGRP (PGRP-LE), which signals via the cytoplasmic protein IMD. The pathway branches at IMD to activate the dFADD-Dredd complex and the MAPKKK Drosophila TAK1 (dTak1), where the pathway splits again. One branch acts via the IKK complex in concert with the dFADD-Dredd complex to activate the NFκB-like protein Relish by cleaving an inhibitory tail consisting of ankyrin repeats (circles). The DNA-binding domain of Relish then enters the nucleus and activates expression of IMD-responsive genes encoding AMPs, such as diptericin. The other branch emanating from dTak1 activates MAPKKs in the JNK and p38 pathways (at least in mammalian cells). In Drosophila, the MAPKK in the JNK pathway is Hemipterous (Hep). JNK (also known as Bsk in Drosophila) activation eventuates in activation of the AP1 transcription factor. The JAK-STAT pathway: infection of flies with bacteria or viruses leads to the production of signals such as the Unpaired (Upd) ligands, which bind and activate the Domeless receptor (related to vertebrate IL-6 receptor), leading to activation of the fly Janus kinase (JAK) Hopscotch (Hop). Activated Hop phosphorylates receptor-bound signal transducer and activator of transcription (STAT; STAT92E in flies), which then dimerizes, enters the nucleus and activates transcription of effector target genes such as totA (; ). (D) RNAi pathway. Once viruses enter the cell and shed their protective outer coat, viral RNA molecules are exposed to the cytoplasm and form double-stranded secondary structures or double-stranded reverse-transcribed RNA-DNA intermediates. These regions of double-stranded RNA are acted on by the Dicer complex to generate 21-base-pair double-stranded silencing oligonucleotides called viral siRNAs (v-siRNAs), which are then ‘melted’ to generate single strands that are complementary to the viral RNA; this, in combination with the RISC complex, leads to silencing of the viral RNA.
Paper: Deconstructing host-pathogen interactions in Drosophila. Ethan Bier, et al. Dis Model Mech. 2012 Jan;5(1):48-61. PMC3255543, F1
Pathway figure: Overview of defensive pathways in Drosophila
